AMP biosynthesis via salvage pathway in Thermococcus onnurineus (strain NA1)

Class: Purine metabolism

Sub-pathway: AMP from ADP
Step 1 of 1: Adenylate kinase, gene adk (TON_0780), UniProt B6YVU5, EC 2.7.4.3
  AMP + ATP = 2 ADP [RHEA:12973]
  Location: Cytoplasm
  Function: Catalyzes the reversible transfer of the terminal phosphate group between ATP and AMP. Plays an important role in cellular energy homeostasis and in adenine nucleotide metabolism.
  Evidence for the pathway: by sequence model
